Berzins2022 - Crypthecodinium cohnii medium scale model (BioModels MODEL2112300001): Glycine, serine and threonine metabolism
Organism: Crypthecodinium cohnii
11 reactions.

- 2-Phospho-D-glycerate <=> 3-Phospho-D-glycerate in the cytoplasm. Phosphoglycerate mutase (EC 5.4.2.11, 5.4.2.12), no gene assigned. Included by getKEGGModelForOrganism (using HMMs)
- H2O + O-Phospho-L-serine <=> Orthophosphate + L-Serine in the cytoplasm. Phosphoserine phosphatase (L-serine) (EC 3.1.3.3), no gene assigned. Included by getKEGGModelForOrganism (using HMMs)
- L-Serine <=> Ammonia + Pyruvate in the cytoplasm. L-serine deaminase (EC 4.3.1.17, 4.3.1.19), no gene assigned. Included by getKEGGModelForOrganism (using HMMs)
- L-Serine + Hydrogen sulfide <=> H2O + L-Cysteine in the cytoplasm. L-cysteine (EC 4.2.1.22), no gene assigned. Included by getKEGGModelForOrganism (using HMMs)
- H2O + L-Cystathionine <=> Ammonia + L-Cysteine + 2-Oxobutanoate in the cytoplasm. Cystathionine g lyase (EC 4.4.1.1), no gene assigned. Included by getKEGGModelForOrganism (using HMMs)
- H2O + Glycine + 5,10-Methylenetetrahydrofolate <=> L-Serine + Tetrahydrofolate in the cytoplasm. 5,10-Methylenetetrahydrofolate:glycine hydroxymethyltransferase (EC 2.1.2.1), no gene assigned. Included by getKEGGModelForOrganism (using HMMs)
- NADP+ + D-Glycerate <=> NADPH + H+ + Hydroxypyruvate in the cytoplasm. Hydroxypyruvate reductase (NADPH) (EC 1.1.1.79, 1.1.1.81), no gene assigned. Included by getKEGGModelForOrganism (using HMMs)
- NAD+ + L-Threonine <=> NADH + H+ + L-2-Amino-3-oxobutanoic acid in the cytoplasm. L-threonine dehydrogenase (EC 1.1.1.103), no gene assigned. Included by getKEGGModelForOrganism (using HMMs)
- NADP+ + L-Allothreonine <=> NADPH + H+ + L-2-Amino-3-oxobutanoic acid in the cytoplasm. L-allo-threonine dehydrogenase (EC 1.1.1.381), no gene assigned. Included by getKEGGModelForOrganism (using HMMs)
- Acetyl-CoA + Glycine <=> CoA + L-2-Amino-3-oxobutanoic acid in the cytoplasm. Acetyl-CoA:glycine C-acetyltransferase (EC 2.3.1.29), no gene assigned. Included by getKEGGModelForOrganism (using HMMs)
- L-Threonine <=> 2-Oxobutanoate + Ammonia in the mitochondrion. L threonine deaminase  mitochondrial (EC 4.3.1.19), no gene assigned. Included by getKEGGModelForOrganism (using HMMs)